TC 1.I: Membrane-bounded Channels
=================================

Membrane-bounded channels allow passage of molecules across cell or organelle membranes. For example, the Nuclear Pore Complex (NPC; 1.I.1) allows the flow of small molecules and macromolecules between the nucleus and the cytoplasm. The Plant Plasmodesmata (PPD; 1.I.2) allows the flow of similar molecules between adjacent plant cells. Both are complex with many protein constituents. Planctomycetes bacteria have been reported to have a nuclear pore complex (see Family 1.I.3).  The round window is one of the two openings into the cochlea from the middle ear (see Family 1.I.4).

1.I.1  The Nuclear Pore Complex (NPC) Family
1.I.2  The Plant Plasmodesmata (PPD) Family
1.I.3  The Bacterial (Planctomycetes) Nuclear Pore-like Complex (B-NPC) Family
1.I.4  The Round Window Membrane (RWM) Family